Compound: Glutamine
KEGG compound C00303
Also called: 2-Aminoglutaramic acid

## Properties
* Formula: C5H10N2O3
* Exact mass: 146.0691
* Mol weight: 146.14

## Cross-references
* CAS: 6899-04-3
* PubChem: 3597
* ChEBI: 28300
* J-GLOBAL: J1.279C
